Oxidized-Polyvinyl-Alcohol (cpd27747) in ModelSEED biochemistry

formula C5H6O2R2, charge 0; SMILES *CC(=O)CC(=O)C*

Synonyms: oxidized polyvinyl alcohol(n)

MetaCyc Oxidized-Polyvinyl-Alcohol

Formed in:
- O2 + POLYVINYL-ALCOHOL <=> H2O2 + 2 H+ + Oxidized-Polyvinyl-Alcohol (rxn20605, EC 1.1.3.30)
- Cytochromes-C-Oxidized + POLYVINYL-ALCOHOL <=> 4 H+ + Cytochromes-C-Reduced + Oxidized-Polyvinyl-Alcohol (rxn21628, EC 1.1.2.6)
- 2 Cytochromes-C-Oxidized + POLYVINYL-ALCOHOL <=> 4 H+ + 2 Cytochromes-C-Reduced + Oxidized-Polyvinyl-Alcohol (rxn43655, EC 1.1.2.6)
- 2 O2 + POLYVINYL-ALCOHOL <=> 2 H2O2 + Oxidized-Polyvinyl-Alcohol (rxn45967, EC 1.1.3.30)